acyl-CoA hydrolysis
Source: HumanCyc, through Pathway Commons. Organism: Homo sapiens.
These relations were computed from reaction records, so a cited paper may support only one of the underlying steps.

Network:
- 2,3,4-saturated fatty acyl CoA(4-) is consumed under control of ACOT7, ACOT8, ACOT9.
- 2,3,4-saturated fatty acyl CoA(4-) is used to produce 2,3,4-saturated fatty acid(1-), coenzyme A(4-).
- ACOT7 controls production of coenzyme A(4-) [PMID 9153233, 10092594, 10578051, 10817395, 10944470, 11013297 and 16 more]; 2,3,4-saturated fatty acid(1-).
- ACOT8 controls production of coenzyme A(4-) [PMID 1121274, 3746130, 6378901, 9153233, 10092594, 10578051 and 12 more]; 2,3,4-saturated fatty acid(1-).
- ACOT9 controls production of coenzyme A(4-) [PMID 16940157, 20470824, 22465940, 22586271, 22871024, 23700546]; 2,3,4-saturated fatty acid(1-).

Genes (3): ACOT7, ACOT8, ACOT9
Small molecules (3): 2,3,4-saturated fatty acid(1-); 2,3,4-saturated fatty acyl CoA(4-); coenzyme A(4-)